# BirA regulon

Organism: Pseudomonas syringae pv. tomato str. DC3000
Source: RegPrecise 3
Regulator type: Transcription factor
Regulation mode: repressor
Size: 6 genes in 2 operons
Method: comparative genomics reconstruction; positions are relative to the first gene's start codon

Regulated operons:
Operon bioB-bioF-bioH-bioC-bioD
  Site: ATGTAAACC-(15)-GGTTGACAG at -128 (score 8.8)
  bioB (PSPTO0494): Biotin synthase (EC 2.8.1.6)
  bioF (PSPTO0495): 8-amino-7-oxononanoate synthase (EC 2.3.1.47)
  bioH (PSPTO0496): hypothetical protein
  bioC (PSPTO0497): Biotin synthesis protein bioC
  bioD (PSPTO0498): Dethiobiotin synthetase (EC 6.3.3.3)
Operon COG1040
  Site: CTGTCAACC-(15)-GGTTTACAT at 5 (score 8.8)
  COG1040 (PSPTO0493): Competence protein F homolog, phosphoribosyltransferase domain; protein YhgH required for utilization of DNA as sole source of carbon and energy

Biological process: Biotin biosynthesis
Effector: Biotin
Regulator family: BirA
Regulator locus tag: PSPTO0610
Regulog: BirA - Pseudomonadaceae
